A drug

Properties:
* Formula: C12H12N2
* Exact mass: 184.1000
* Mol weight: 184.24

Efficacy:
* Pediculicide, Metalloproteinase inhibitor

Diseases:
* Head lice infestation

Metabolism:
* Enzyme: CYP1A2

Class:
* Metabolizing enzyme substrate
* DG01892  CYP1A2 substrate

The drug described above: Abametapir (USAN/INN)
KEGG drug D10687
Also called: Xeglyze (TN)

Classification:
* Anatomical Therapeutic Chemical (ATC) classification > P ANTIPARASITIC PRODUCTS, INSECTICIDES AND REPELLENTS > P03 ECTOPARASITICIDES, INCL. SCABICIDES, INSECTICIDES AND REPELLENTS > P03A ECTOPARASITICIDES, INCL. SCABICIDES > P03AX Other ectoparasiticides, incl. scabicides > P03AX07 Abametapir
* USP drug classification > Dermatological Agents > Pediculicides/Scabicides > Abametapir
* Drug groups > Metabolizing enzyme substrate > DG01892  CYP1A2 substrate
* New drug approvals in the USA [br08319.html] > New molecular entities and new therapeutic biological products
* New drug approvals in the USA, Europe and Japan [br08328.html] > Approval dates by FDA, EMA and PMDA
* Drug metabolizing enzymes and transporters [br08309.html] > Drug metabolizing enzymes

Comment:
* Treatment of head lice
* ATC code: P03AX07

Cross-references:
* CAS: 1762-34-1
* PubChem: 254741648
* PDB-CCD: EI3[PDBj]
